A drug

Properties
Formula: C18H23N3O
Exact mass: 297.1841
Mol weight: 297.39

Efficacy
Anticonvulsant

The drug described above: Atolide (USAN/INN)
KEGG drug D03007

Cross-references
CAS: 16231-75-7
PubChem: 17397163
LigandBox: D03007
NIKKAJI: J9.033F
